GDPD4 (Homo sapiens): relations recorded in Comparative Toxicogenomics Database
This database curates links between chemicals and genes. Its gene-to-gene pairs are inferred by rule, often only because both genes are linked to the same chemical, so the cited papers may not show a direct effect.

GDPD4 is affected by 3-methylcholanthrene [PMID 20348232]; CGP 52608 [PMID 28238834]; atrazine [PMID 22378314].
GDPD4 is in a complex with AHR; RORA.